# Psr1p/Whi2p complex
Organism: Saccharomyces cerevisiae S288C
Source: CYC2008 curated catalogue

Subunits:
- PSR1
- WHI2

Method: Two-hybrid,Affinity Capture-Western
References: PMID 12090248